microRNA: hsa-miR-4743-3p
Species: Homo sapiens
Database: miRTarBase
Content: experimentally tested microRNA to target interactions; genes are those of the organism named

Weak evidence from HITS-CLIP, PMID 19536157 (20):
ABCF2 BTD CYYR1 DTX1 FSTL1 GMPS KCNMB1 KSR2 METAP2 MSH3 PGM2L1 SELE SMIM14 SOX1 SZT2 TMEM132E-DT TRAT1 TTLL12 UBE2W VKORC1L1

Weak evidence from HITS-CLIP, PMID 22927820 (1):
- ACOT9 (acyl-CoA thioesterase 9)

Weak evidence from HITS-CLIP, PMID 23313552 (7):
- TIPRL (TOR signaling pathway regulator)
- LEPROT (leptin receptor overlapping transcript)
- ZMIZ1 (zinc finger MIZ-type containing 1)
- ASXL2 (ASXL transcriptional regulator 2)
- EPHX2 (epoxide hydrolase 2)
- ARID1A (AT-rich interaction domain 1A)
- SFMBT2 (Scm like with four mbt domains 2)

Weak evidence from HITS-CLIP, PMID 23706177 (1):
KCNE4

Weak evidence from HITS-CLIP, PMID 23824327 (37):
FHL2, TOMM22, GPR107, FOXN3, LRIG1, GRIK4, PDE3A, PLCXD3, RASL11B, TIPE2, FAXC, SIPA1L3, GLIPR1L2, MRNIP, TTLL7, MFSD6, TNNC1, PLEKHA6, ST6GALNAC1, PUS3, ZNF383, RASGRP1, MUC15, GABRA1, SLC39A11,
ANO8, EIF2AK2, CACNG8, TTF2, LMX1A, TG, EIF4EBP1, CD82, WNK1, PKIA, OPRM1, LTF

Weak evidence from HITS-CLIP, PMID 24906430 (1):
- TMEM130 (transmembrane protein 130)

Weak evidence from HITS-CLIP, PMID 27418678 (7):
TNC, RNF149, TMEM120B, TAOK3, DPP6, PPM1N, KBTBD7

Weak evidence from PAR-CLIP, HITS-CLIP, PMID 21572407 (1):
BRCC3

Weak evidence from PAR-CLIP, PMID 20371350 (4):
FOXG1, NHS, SLC29A1, SYNCRIP

Weak evidence from PAR-CLIP, PMID 21572407 (8):
KLHL28, CALHM5, CRLF3, PPP1R14C, CHERP, EMC1, EIF4G2, BDP1

Weak evidence from PAR-CLIP, PMID 22012620 (3):
CCN1, GALNT3, KLF12

Weak evidence from PAR-CLIP, PMID 22100165 (4):
- DOCK8-AS1 (DOCK8 antisense RNA 1)
- LOX (lysyl oxidase)
- MIDN (midnolin)
- RPP14 (ribonuclease P/MRP subunit p14)

Weak evidence from PAR-CLIP, PMID 23446348 (3):
- CDKN1B (cyclin dependent kinase inhibitor 1B)
- NIPA1 (NIPA magnesium transporter 1)
- SRP9 (signal recognition particle 9)

Weak evidence from PAR-CLIP, PMID 23592263 (3):
- MIER1 (MIER1 transcriptional regulator)
- PPP1R15B (protein phosphatase 1 regulatory subunit 15B)
- SLC38A1 (solute carrier family 38 member 1)

Weak evidence from PAR-CLIP, PMID 24398324 (2):
DNAJB6 PTMA

Weak evidence from PAR-CLIP, PMID 26701625 (3):
- FOSL1 (FOS like 1, AP-1 transcription factor subunit)
- SPRY4 (sprouty RTK signaling antagonist 4)
- TNRC18 (trinucleotide repeat containing 18)

Weak evidence from PAR-CLIP, PMID 27292025 (3):
FOXK2, ESS2, MRPL57
